SPATA4 (Homo sapiens): relations recorded in Comparative Toxicogenomics Database

SPATA4 is affected by butanal [PMID 26079696]; methylisothiazolinone [PMID 31629900]; pentanal [PMID 26079696]; temozolomide [PMID 31758290]; valproic acid [PMID 29154799].